Organism: Homo sapiens
Source: HPA subcellular, additional location

Members (3):
LAMP5, RNF167, TRAT1

Category: Centriolar satellite;Mitotic spindle